Cisapride
Homo sapiens, Comparative Toxicogenomics Database, MeSH D020117

Cisapride results in decreased activity of protein:
- CYP2C9, CYP3A4 (PMID 15306208)
- ABCB11 (PMID 23956101)
- KCNH2 (PMID 11741928)

Cisapride affects the localization of protein mutant form:
- KCNH2 (PMID 10531299)

Cisapride binds to protein:
- KCNH2 (PMID 18701618)

Cisapride results in increased localization of protein mutant form:
- SCN5A (PMID 16301357)

Interactions in context:
- Cisapride inhibits the reaction [CYP3A4 protein results in increased oxidation of 7-benzyloxy-4-trifluoromethylcoumarin] (PMID 19299527)
- CYP3A4 protein affects the chemical synthesis of Cisapride metabolite (PMID 11717173)
- CYP3A4 protein affects the metabolism of Cisapride (PMID 11717173)
- beta-Cyclodextrins analog inhibits the reaction [Cisapride results in decreased activity of KCNH2 protein] (PMID 17513944)
- Cisapride binds to and results in decreased activity of KCNH2 protein (PMID 11005845, 12388285, 15272206)
- Cisapride inhibits the reaction [KCNH2 protein results in increased transport of Thallium] (PMID 19583963, 21158687)
- Cisapride inhibits the reaction [SLC22A2 protein results in increased uptake of 4-(4-dimethylaminostyryl)-1-methylpyridinium] (PMID 21599003)

Effects on cell and tissue processes:
- Cisapride results in decreased inward rectifier potassium channel activity, in HEK293 Cells (PMID 30561737)
- Cisapride results in increased negative regulation of inward rectifier potassium channel activity, in HEK293 Cells (PMID 30561737)
- Cisapride results in decreased xenobiotic metabolic process, in Myocytes, Cardiac, Cell Line (PMID 24021950)
- [Cisapride results in decreased xenobiotic metabolic process] which results in decreased hydroxylation of Terfenadine, in Myocytes, Cardiac, Cell Line (PMID 24021950)
